Organism: Homo sapiens
Source: TCDB, family

Members (2):
- FKBP1A, FKBP8

Category: Immunophilin-like Prolyl:peptidyl Isomerase Regulator (I-PPI)